Organism: Candida albicans (strain SC5314 / ATCC MYA-2876) (Yeast)

Member: Triosephosphate isomerase, gene TPI1 (CAALFM_C307440WA), UniProt Q9P940, EC 5.3.1.1
  D-glyceraldehyde 3-phosphate = dihydroxyacetone phosphate [RHEA:18585]
  Location: Cytoplasm

Pathway: gluconeogenesis (carbohydrate biosynthesis) in Candida albicans (strain SC5314 / ATCC MYA-2876) (Yeast).
